Automatic matches of the figure's words to Homo sapiens gene names (unchecked): AKT1, PIK3CD, MAPK1, AKT3, CSF3, PAF1, MAPK3, CSF3R, PIK3CB, MAPK14, RBM12, PIK3CA, MAPK11, MAP2K2, PIK3R3, PIK3R4, MAP2K1, MAPK12, PIK3CG, PIK3R6, PIK3R5, AKT2, MAPK13

Caption: Schematic representation of the signaling pathways involved in the migration induced by G-CSF in human trophoblast Swan 71 cells. After binding of G-CSF to G-CSF receptor, activation of PI3K/Akt pathway is followed by phosphorylation of p38 and Erk 1/2 MAPKs, leading to an increase of β1integrin expression and cell migration.
Paper: GRANULOCYTE COLONY-STIMULATING FACTOR (G-CSF) UPREGULATES β1 INTEGRIN AND INCREASES MIGRATION OF HUMAN TROPHOBLAST SWAN 71 CELLS VIA PI3K AND MAPK ACTIVATION. Verónica A. Furmento, et al. Exp Cell Res. ;342(2):125-134. PMC5338037, Fig. 7
Pathway figure: The signaling pathways involved in the migration induced by G-CSF in human trophoblast Swan 71 cells
